Coq2, Coenzyme Q biosynthesis protein 2 (Drosophila melanogaster)

Lipid-related gene in the LIPID MAPS Proteome Database (LMP008792). Gene ID 40988. UniProt Q9VHS7.

Synonyms: CG9613; coq2; COQ2; Dmel\CG9613; sbo
Alternate names: CG9613-PA; Coq2-PA; coenzyme Q biosynthesis protein 2; small boy
Map Location: 84F11-84F11
EC Number: 2.5.1.39
Catalytic Activity: A polyprenyl diphosphate + 4-hydroxybenzoate = diphosphate + a 4-hydroxy-3-polyprenylbenzoate.
Disruption Phenotype: Flies exhibit a G1/S block in the third larval instar with normal neuronal differentiation. {ECO:0000269 PubMed:16849596}.
Function: Catalyzes the prenylation of para-hydroxybenzoate (PHB) with an all-trans polyprenyl group. Mediates the second step in the final reaction sequence of coenzyme Q (CoQ) biosynthesis, which is the condensation of the polyisoprenoid side chain with PHB (By similarity). {ECO:0000250}.
Pathway: Cofactor biosynthesis; ubiquinone biosynthesis.
Similarity: Belongs to the UbiA prenyltransferase family. {ECO:0000305}.
Subcellular Location: Mitochondrion membrane {ECO:0000250}; Multi- pass membrane protein {ECO:0000250}.
KEGG pathways: Metabolic pathways; Ubiquinone and other terpenoid-quinone biosynthesis
Reactome pathways: Ubiquinol biosynthesis
GO function: 4-hydroxybenzoate decaprenyltransferase activity (IEA); 4-hydroxybenzoate nonaprenyltransferase activity (IEA); 4-hydroxybenzoate octaprenyltransferase activity (ISS)
GO process: defense response to fungus (IMP); defense response to Gram-negative bacterium (IMP); defense response to Gram-positive bacterium (IMP); determination of adult lifespan (IDA); insulin-like growth factor receptor signaling pathway (IDA); isoprenoid biosynthetic process (IEA); transcription from RNA polymerase I promoter (ISS); ubiquinone biosynthetic process (ISS)
GO component: DNA-directed RNA polymerase I complex (ISS); DNA-directed RNA polymerase III complex (ISS); integral component of membrane (IEA); mitochondrial inner membrane (ISS)
Domains: 4-hydroxybenzoate polyprenyl transferase; UbiA prenyltransferase family